Pathway figure: Current Understanding of Metformin Effect on the Control of Hyperglycemia in Diabetes
Paper: Current Understanding of Metformin Effect on the Control of Hyperglycemia in Diabetes. Hongying An, et al. J Endocrinol. ;228(3):R97-106. PMC5077246, Figure 3
Candidate Homo sapiens genes, from OCR of the figure and alias matching: RELA, PRKAG2, NFKB1, REL, NFKB2, PRKAA1, RELB, PRKAB2, IRF6, PTEN, PRKAA2, PRKAG3, PRKAG1, PRKAB1

Caption: Metformin can alter the microbiota in the intestine, resulting a reduction in LPS production and translocation across the intestinal barrier. Activation of AMPK by metformin also blocks LPS-mediated activation of the NF-κB signaling pathway and PTEN induction.
